Data on one enzyme class from the literature (BRENDA) (part 2 of 3)
Natural substrates and products in Mus musculus: Glc2Man9GlcNAc2 + H2O -> Man9GlcNAc2 + alpha-D-glucose [Roth 2003]; involved in early glycoprotein biogenesis, catalyzes the hydrolysis of two alpha-1,3-linked glucose residues present on all Asn-linked precursor oligosaccharides [Arendt 2000]; Catalyzes the hydrolysis of the inner two alpha-1,3-linked glucose residues present in all N-linked immature oligosaccharides, associates with and glycosylates the protein CD45, possible role in CD45 regulation [Baldwin 2000]
Substrates and products in Mus musculus: 4-nitrophenyl alpha-D-glucopyranoside + H2O -> 4-nitrophenol + D-glucose [Arendt 2000, Baldwin 2000]; Glc2Man9GlcNAc2 + H2O -> Man9GlcNAc2 + alpha-D-glucose [Feng 2004]; the catalytic enzyme alpha subunit, with the help of mannose 6-phosphate receptor homology domain of the beta-subunit, sequentially hydrolyzes two alpha1-3-linked glucose residues in the second step of N-linked oligosaccharide-mediated protein folding [Anji 2015]
Function in Mus musculus: physiological function (the enzyme is continuously requirement in correct folding of cell surface proteins) [Anji 2015]
Expression in Mus musculus: up-regulated (ethanol-sensitive GIIbeta is upregulated by about 70% in ethanol-exposed cerebral cortex) [Anji 2011]
Localisation in Mus musculus: endoplasmic reticulum [Arendt 2000, Baldwin 2000, Caputo 2018]; microsome [Feng 2004]; endoplasmic reticulum (the soluble alpha subunit is retained in the endoplasmic reticulum through its interaction with the HDEL-containing beta subunit) [Anji 2015]
Source tissue in Mus musculus: SAKRTLS 12.1 cell (cultured T-lymphoma cells) [Arendt 2000]; BW-5147 cell (T-lymphoma cell line) [Baldwin 2000]; BW/T200- cell (CD45-negative variant of BW5147) [Baldwin 2000]; mammary gland (mRNA level and enzyme activity reach its peak level in the mid- or late lactation stages, like other N-glycosylation enzymes, and shows an up-regulation of 2.5-4fold at mid- to late lactation) [Feng 2004]; cerebral cortex [Anji 2011]; brain (expression of the enzyme in all brain regions) [Anji 2015]; cerebral cortex (higher expression) [Anji 2015]; heart (low expression) [Anji 2015]; kidney [Anji 2015]; lung [Anji 2015]; tissue-specific expression pattern of the enzyme, overview [Anji 2015]; testis [Anji 2015]
Post-translational modification in Mus musculus: glycoprotein [Feng 2004]; glycoprotein (N-glycosylation of the enzyme) [Anji 2015]
Variants in Mus musculus: construction of several truncated forms of the beta subunit with different capabilities of binding the alpha subunit [Arendt 2000]; D564E (42.7% of wild-type activity) [Feng 2004]; D564N (no activity detectable) [Feng 2004]; E567D (53.2% of wild-type activity) [Feng 2004]; E567Q (no activity detectable) [Feng 2004]; F571A (74.8% of wild-type activity) [Feng 2004]
Subunits in Mus musculus: dimer (alpha, beta, 1 * 116000 + 1 * 80000, SDS-PAGE, the beta subunit contains two domains that are capable to associate with the alpha subunit) [Arendt 2000]; dimer (alpha, beta, 1* 116000 + 1 * 84000, SDS-PAGE, catalytically active alpha subunit, beta subunit with unknown function) [Baldwin 2000]; x * 88000, SDS-PAGE [Anji 2011]; heterodimer (alphabeta) [Anji 2015]; enzyme peptide proteolysis and fragment analysis, overview [Anji 2015]
Molecular weight in Mus musculus: 80000 Da (alpha, beta, 1 * 116000 + 1 * 80000, SDS-PAGE, the beta subunit contains two domains that are capable to associate with the alpha subunit) [Arendt 2000]; 116000 Da (alpha, beta, 1 * 116000 + 1 * 80000, SDS-PAGE, the beta subunit contains two domains that are capable to associate with the alpha subunit) [Arendt 2000]; 84000 Da (SDS-PAGE, beta subunit with unknown function) [Baldwin 2000]; 116000 Da (SDS-PAGE, catalytically active alpha subunit) [Baldwin 2000]; 88000 Da (x * 88000, SDS-PAGE) [Anji 2011]; 107000 Da (gel filtration, trypsinolytic fragment) [Caputo 2018]; 166000 Da (gel filtration, full-length protein) [Caputo 2018]
Crystal structure in Mus musculus: small-angle X-ray scattering and crystal structures of enzyme alone and in complex with key ligands of its catalytic cycle and antiviral iminosugars. A conformational rearrangement is needed for the simultaneous binding of a monoglucosylated glycan to both subunits. An insertion between the +1 and +2 subsites contributes to the enzyme's activity and substrate specificity, and the presence of D-mannose at the +1 subsite renders the acid catalyst less efficient during the cleavage of the monoglucosylated substrate [Caputo 2016]; structures of a trypsinolytic fragment, alone and in complex with catalytic cycle ligands, and four different broad-spectrum antiviral iminosugar inhibitors [Caputo 2018]
Cloning in Mus musculus: fragments and full length beta-subunit expressed as GST-fusion protein in Escherichia coli [Arendt 2000]; expression of wild-type and mutant fusion forms of the enzyme in Sf9 insect cells [Feng 2004]
Purification in Mus musculus: recombinant proteins from Escherichia coli [Arendt 2000]
Application in Mus musculus: medicine (inhibitors of the enzyme are used to inhibit cell proliferation and migration in a variety of different pathologies, such as viral infection, cancer, and diabetes) [Anji 2015]
Natural substrates and products in Homo sapiens: Glc2Man9GlcNAc2 + H2O -> Man9GlcNAc2 + alpha-D-glucose [Roth 2003]; Glc2Man9GlcNAc2 + H2O -> Man9GlcNAc2 + alpha-D-glucose (involved in the Calnexin Cycle) [Pelletier 2000]; involved in early glycoprotein biogenesis, catalyzes the hydrolysis of two alpha-1,3-linked glucose residues present on all Asn-linked precursor oligosaccharides [Pelletier 2000]; Glc2Man9GlcNAc2 + H2O -> GlcMan9GlcNAc2 + D-glucopyranose (i.e. G1M9) [Hu 2009]; GlcMan9GlcNAc2 + H2O -> Man9GlcNAc2 + D-glucopyranose (G2M9) [Hu 2009]; glucosidase II is a glycan-processing enzyme that trims two alpha1,3-linked glucose residues from N-glycan on newly synthesized glycoproteins [Hu 2009]
Substrates and products in Homo sapiens: 4-nitrophenyl alpha-D-glucopyranoside + H2O -> 4-nitrophenol + D-glucose [Pelletier 2000]; 4-nitrophenyl alpha-D-glucopyranoside + H2O -> 4-nitrophenol + D-glucopyranose [Pelletier 2000, Hu 2009]; Glc2Man9GlcNAc2 + H2O -> GlcMan9GlcNAc2 + D-glucopyranose (i.e. G1M9, usage of synthetic methotrexate-coupled glycan substrate, G1M9-MTX) [Hu 2009]; GlcMan9GlcNAc2 + H2O -> Man9GlcNAc2 + D-glucopyranose (G2M9, usage of synthetic methotrexate-coupled glycan substrate, G2M9-MTX) [Hu 2009]; mannose oligosaccharide + H2O -> ? (substrate specificity of wild-type and mutant enzymes with different mannose oligosaccharides, overview) [Hu 2009]; the isolated beta-subunit domain GIIbeta-MRH binds to high-mannose-type glycans in HeLaS3 cells, most strongly to the glycans with the alpha1,2-linked mannobiose structure, overview [Hu 2009]
Inhibitors (-) in Homo sapiens: castanospermine [Pelletier 2000]; deoxynojirimycin (competitive, strong inhibition) [Pelletier 2000]; (1S,2R,3R,4R)-4-(hydroxymethyl)-5-[5-([(2R)-2,5,7,8-tetramethyl-2-[(4R,8R)-4,8,12-trimethyltridecyl]-3,4-dihydro-2H-chromen-6-yl]oxy)pentyl]cyclohexane-1,2,3-triol (inhibitor affects only myeloid lineage immune cells) [Kiappes 2018]
Ki in Homo sapiens: 0.003 mM for deoxynojirimycin (pH 7.5, 37°C) [Pelletier 2000]; 0.015 mM for castanospermine (pH 7.5, 37°C) [Pelletier 2000]; 0.017 mM for castanospermine (pH 7.5, 37°C) [Pelletier 2000]
IC50 in Homo sapiens: 0.009 mM for (1S,2R,3R,4R)-4-(hydroxymethyl)-5-[5-([(2R)-2,5,7,8-tetramethyl-2-[(4R,8R)-4,8,12-trimethyltridecyl]-3,4-dihydro-2H-chromen-6-yl]oxy)pentyl]cyclohexane-1,2,3-triol (pH not specified in the publication, temperature not specified in the publication) [Kiappes 2018]
KM in Homo sapiens: 0.5 mM for p-nitrophenyl-alpha-D-glucopyranoside (pH 7.5, 37°C, alpha1-beta complex) [Pelletier 2000]; 0.52 mM for p-nitrophenyl-alpha-D-glucopyranoside (pH 7.5, 37°C, alpha2-beta complex) [Pelletier 2000]
Function in Homo sapiens: physiological function (glucosidase II is a glycan-processing enzyme that trims two alpha1,3-linked glucose residues from N-glycan on newly synthesized glycoproteins. Trimming of the first alpha1,3-linked glucose from Glc2Man9GlcNAc2 is important for a glycoprotein to interact with calnexin/calreticulin, and cleavage of the innermost glucose from GlcMan9GlcNAc2 sets glycoproteins free from the CNX/CRT cycle and allows them to proceed to the Golgi apparatus) [Hu 2009]
Localisation in Homo sapiens: endoplasmic reticulum membrane [Hu 2009]
Source tissue in Homo sapiens: HeLa cell [Pelletier 2000]; fibroblast [Jiang 2016]; Huh-7.5 cell [Kiappes 2018]; macrophage [Kiappes 2018]
Post-translational modification in Homo sapiens: glycoprotein [Treml 2000]
Variants in Homo sapiens: D542N (D542 required for catalytic activity) [Pelletier 2000]; D564N (D564 required for catalytic activity) [Pelletier 2000]; a mutant enzyme with the mutant subunit IIbeta loses the sugar-binding activity of the GIIbeta-MRH domain, but hydrolyzes 4-nitrophenyl-alpha-glucopyranoside, although the capacity to remove glucose residues from G1M9 and G2M9 is significantly decreased, phenotype, overview [Hu 2009]; Q420E (site-directed mutagenesis of the mannose 6-phosphate receptor homology domain of the beta-subunit, GIIbeta-MRH, leading to reduced activity with substrates G1M9 and G2M9) [Hu 2009]; Y410A (site-directed mutagenesis of the mannose 6-phosphate receptor homology domain of the beta-subunit, GIIbeta-MRH, leading to reduced activity with substrates G1M9 and G2M9) [Hu 2009]
Subunits in Homo sapiens: dimer (alphabeta 1 * 110000 + 1 * 80000) [Treml 2000]; dimer (alpha, beta, two different isoforms of the alpha subunit identified, alpha1 is the short and alpha2 the long isoform, both isoforms form dimers with the beta subunit, only dimeric form shows catalytic activity) [Pelletier 2000]; dimer (alpha, beta, two different isoforms of the alpha subunit identified, alpha1 is the short and alpha2 the long isoforms, both isoforms forms dimers with the beta subunit, only dimeric form shows catalytic activity) [Pelletier 2000]; heterodimer (glucosidase II is a heterodimeric complex consisting of a catalytic alpha subunit GIIalpha, and a tightly associated beta subunit GIIbeta that contains a mannose 6-phosphate receptor homology domain, MRH domain, which is responsible for the glucose trimming process via its putative sugar-binding activity) [Hu 2009]
Molecular weight in Homo sapiens: 80000 Da (alphabeta 1 * 110000 + 1 * 80000) [Treml 2000]; 110000 Da (alphabeta 1 * 110000 + 1 * 80000) [Treml 2000]; 80000 Da (SDS-PAGE, beta subunit) [Pelletier 2000]; 110000 Da (SDS-PAGE, alpha1 subunit) [Pelletier 2000]; 250000 Da (native PAGE) [Pelletier 2000]
Cloning in Homo sapiens: expression in Cos-1 cells [Treml 2000]; expressed with a baculovirus expression system in Sf9 cells, expressed in Cos7 cells [Pelletier 2000]; expression of wild-type and mutant beta-subunits and enzymes in HeLaS3 cells, overexpression in HEK 293T cells [Hu 2009]
Purification in Homo sapiens: purification of recombinant protein using His-tag [Pelletier 2000]
Application in Homo sapiens: analysis (synthetic route for fluorescent and biotin-modified activity-based probes for in vitro and in situ monitoring of alpha-glucosidases. alpha-Glucopyranose configured cyclophellitol aziridines label distinct retaining alpha-glucosidases including lysosomal acid alpha-glucosidase and ER alpha-glucosidase II, and this labeling can be tuned by pH) [Jiang 2016]
Natural substrates and products in Sus scrofa: Glc2Man9GlcNAc2 + H2O -> Man9GlcNAc2 + alpha-D-glucose [Brada 1984, Roth 2003, Hirano 2000]
Substrates and products in Sus scrofa: 4-methylumbelliferyl-alpha-D-glucopyranoside + H2O -> 4-methylumbelliferone + alpha-D-glucose [Brada 1984]; Glc2Man9GlcNAc2 + 2 H2O -> Man9GlcNAc2 + 2 D-glucose [Brada 1984]; maltose + H2O -> alpha-D-glucose + 1,5-anhydrofructose (product: 1,5-anhydrofructose is produced as a side product) [Hirano 2000]
Activators (+) in Sus scrofa: isomaltose (lowering Km, 142% activation at 50 mM) [Brada 1984]; mannose (increasing Vmax, 172% activation at 10 mM) [Brada 1984]; starch (increasing Vmax, 160% activation at 7 mg/ml) [Brada 1984]
Inhibitors (-) in Sus scrofa: maltose [Brada 1984]; Tris [Brada 1984]; turanose [Brada 1984]; 1-deoxynojirimycin [Hentges 1997, Hirano 2000]; N-5-Carboxypentyl-1-deoxynojirimycin [Hentges 1997]; castanospermine [Hirano 2000]
KM in Sus scrofa: 0.019 mM for 4-methylumbelliferyl alpha-D-glucopyranoside [Brada 1984]
Specific activity in Sus scrofa: 0.151 µmol/min/mg (4-methylumbelliferyl alpha-D-glucopyranoside as substrate) [Brada 1984]; 0.501 µmol/min/mg [Hentges 1997]
Localisation in Sus scrofa: endoplasmic reticulum (rough and smooth) [Lucocq 1986]; subcellular localisation [Lucocq 1986]; endoplasmic reticulum (lumen) [Brada 1984]; microsome [Brada 1984, Hentges 1997, Brada 1990]; Golgi apparatus [Brada 1990]; Golgi apparatus (predominantly) [Brada 1990]; plasma membrane [Brada 1990]; endoplasmic reticulum [Roth 2003]
Source tissue in Sus scrofa: kidney [Lucocq 1986, Brada 1984, Brada 1990]; liver [Roth 2003]; brain (presence of 2 isoforms) [Ziak 2001]; kidney (presence of 2 isoforms) [Ziak 2001]; liver (presence of 2 isoforms) [Ziak 2001]
Post-translational modification in Sus scrofa: glycoprotein [Brada 1984]; glycoprotein (also sialic acid) [Brada 1990]
Subunits in Sus scrofa: tetramer (4 * 100000, SDS-PAGE) [Brada 1984]; tetramer [Hentges 1997]; dimer (alpha, beta, 1 * 11000 + 1 * 80000, catalytic alpha subunit and beta subunit of unknown function) [Roth 2003]
Molecular weight in Sus scrofa: 100000 Da (4 * 100000, SDS-PAGE) [Brada 1984]; 400000 Da (non denaturing PAGE) [Brada 1984]; 112000 Da [Hentges 1997]; 11000 Da (alpha, beta, 1 * 11000 + 1 * 80000, catalytic alpha subunit and beta subunit of unknown function) [Roth 2003]; 80000 Da (alpha, beta, 1 * 11000 + 1 * 80000, catalytic alpha subunit and beta subunit of unknown function) [Roth 2003]
pH optimum in Sus scrofa: 6-7.5 [Brada 1984]; 6.5 [Hentges 1997]
pH stability in Sus scrofa: 6 (inactivation below) [Brada 1984]
Stability in Sus scrofa: glycerol, stabilization [Brada 1984]
Cloning in Sus scrofa: expressed in CHO cells [Hirano 2000]
Substrates and products in Sporothrix schenckii: 4-methylumbelliferyl-alpha-D-glucopyranoside + H2O -> 4-methylumbelliferol + alpha-D-glucopyranose (high affinity) [Torres-Rodriguez 2012]; isomaltose + H2O -> ? (digested at barely detectable level) [Torres-Rodriguez 2012]; kojibiose + H2O -> ? [Torres-Rodriguez 2012]; maltose + H2O -> ? [Torres-Rodriguez 2012]; nigerose + H2O -> ? (preferred substrate over kojibiose, trehalose, and isomaltose (clear preference of the enzyme for the alpha1,3 bond)) [Torres-Rodriguez 2012]; trehalose + H2O -> ? (digested at barely detectable level) [Torres-Rodriguez 2012]
Inhibitors (-) in Sporothrix schenckii: 1-deoxynojirimycin (more specific inhibitor of alpha-glucosidase II than of alpha-glucosidase I) [Torres-Rodriguez 2012]; castanospermine [Torres-Rodriguez 2012]; not inhibited by australine [Torres-Rodriguez 2012]
IC50 in Sporothrix schenckii: 0.00024 mM for 1-deoxynojirimycin (using nigerose as substrate, in 25 mM HEPES buffer, pH 7.2, at 37°C) [Torres-Rodriguez 2012]; 0.00045 mM for 1-deoxynojirimycin (using 4-methylumbelliferyl-alpha-D-glucopyranoside as substrate, in 25 mM HEPES buffer, pH 7.2, at 37°C) [Torres-Rodriguez 2012]; 0.00065 mM for 1-deoxynojirimycin (using kojibiose as substrate, in 25 mM HEPES buffer, pH 7.2, at 37°C) [Torres-Rodriguez 2012]; 0.00074 mM for 1-deoxynojirimycin (using maltose as substrate, in 25 mM HEPES buffer, pH 7.2, at 37°C) [Torres-Rodriguez 2012]; 0.00145 mM for castanospermine (using 4-methylumbelliferyl-alpha-D-glucopyranoside as substrate, in 25 mM HEPES buffer, pH 7.2, at 37°C) [Torres-Rodriguez 2012]; 0.0032 mM for castanospermine (using nigerose as substrate, in 25 mM HEPES buffer, pH 7.2, at 37°C) [Torres-Rodriguez 2012]; 0.004 mM for castanospermine (using kojibiose as substrate, in 25 mM HEPES buffer, pH 7.2, at 37°C) [Torres-Rodriguez 2012]; 0.0068 mM for castanospermine (using maltose as substrate, in 25 mM HEPES buffer, pH 7.2, at 37°C) [Torres-Rodriguez 2012]
KM in Sporothrix schenckii: 0.0003 mM for 4-Methylumbelliferyl-alpha-D-glucopyranoside (in 25 mM HEPES buffer, pH 7.2, at 37°C) [Torres-Rodriguez 2012]
Specific activity in Sporothrix schenckii: 0.0535 µmol/min/mg (soluble enzyme extract, using 4-methylumbelliferyl-alpha-D-glucopyranoside as substrate, in 25 mM HEPES buffer, pH 7.2, at 37°C) [Torres-Rodriguez 2012]; 0.457 µmol/min/mg (after 8.5fold purification, using 4-methylumbelliferyl-alpha-D-glucopyranoside as substrate, in 25 mM HEPES buffer, pH 7.2, at 37°C) [Torres-Rodriguez 2012]
Function in Sporothrix schenckii: physiological function (gene Rot2 complements a Saccharomyces cerevisiae Rot2 mutant. When expressed in a Candida albicans rot2 mutant, Sporothrix schenckii Rot2 partially increases the levels of alpha-glucosidase activity, but fails to restore the N-linked glycosylation defect associated to the mutation) [Robledo-Ortiz 2012]
Localisation in Sporothrix schenckii: membrane (50% of total enzyme activity in a mixed membrane fraction) [Torres-Rodriguez 2012]; soluble (38% of total enzyme activity) [Torres-Rodriguez 2012]; endoplasmic reticulum [Robledo-Ortiz 2012]
Subunits in Sporothrix schenckii: homodimer (2 * 75400, SDS-PAGE) [Torres-Rodriguez 2012]
Molecular weight in Sporothrix schenckii: 75400 Da (2 * 75400, SDS-PAGE) [Torres-Rodriguez 2012]; 152700 Da (gel filtration) [Torres-Rodriguez 2012]
pH optimum in Sporothrix schenckii: 7.2 [Torres-Rodriguez 2012]
Temperature optimum in Sporothrix schenckii: 37 °C [Torres-Rodriguez 2012]
Storage in Sporothrix schenckii: -20°C, purified enzyme, 4 days, 50% loss of activity [Torres-Rodriguez 2012]; 4°C, purified enzyme, 2 days, 50% loss of activity [Torres-Rodriguez 2012]; 4°C, soluble extract, 6 days, 50% loss of activity [Torres-Rodriguez 2012]
Purification in Sporothrix schenckii: Mono Q column chromatography and Sephacryl S-300 gel filtration [Torres-Rodriguez 2012]
Substrates and products in Bombyx mori: 4-nitrophenyl alpha-D-glucopyranoside + H2O -> 4-nitrophenol + alpha-D-glucopyranose (cleavage by the single alpha-subunit, the beta-subunit is not required for activity) [Watanabe 2013a]; no activity of the single alpha-subunit with N-glycan, the enzyme complex of the alpha- and beta-subunits is required for N-glycan cleavage [Watanabe 2013a]; 4-nitrophenyl alpha-D-glucopyranoside + H2O -> 4-nitrophenol + D-glucose [Watanabe 2013b]; GlcMan9GlcNAc2-pyridylamine + H2O -> Man9GlcNAc2-pyridylamine + D-glucose [Watanabe 2013b]; N-glycan + H2O -> ? + D-glucose [Watanabe 2013b]
Inhibitors (-) in Bombyx mori: 1,4-dideoxy-1,4-imino-D-arabinitol [Watanabe 2013a]; 1-deoxynojirimycin [Watanabe 2013a]; castanospermine [Watanabe 2013a]; the enzyme from silkworm is not sensitive to the alpha-glucosidase inhibitors from mulberry leaves; the enzyme from silkworm is not very sensitive to the alpha-glucosidase inhibitors from mulberry leaves [Watanabe 2013a]
IC50 in Bombyx mori: 0.0501 mM for castanospermine (recombinant enzyme, pH 6,5, 37°C) [Watanabe 2013a]; 0.0727 mM for 1-deoxynojirimycin (recombinant enzyme, pH 6,5, 37°C) [Watanabe 2013a]; 0.5102 mM for 1,4-dideoxy-1,4-imino-D-arabinitol (recombinant enzyme, pH 6,5, 37°C) [Watanabe 2013a]
KM in Bombyx mori: Michaelis-Menten kinetics [Watanabe 2013a]; 2.82 mM for 4-nitrophenyl alpha-D-glucopyranoside (recombinant enzyme, pH 6,5, 37°C) [Watanabe 2013a]; 2.82 mM for 4-nitrophenyl alpha-D-glucopyranoside (pH 6.5, 37°C) [Watanabe 2013b]
Specific activity in Bombyx mori: 4.53 µmol/min/mg (recombinant enzyme, pH 6,5, 37°C, substrate 4-nitrophenyl alpha-D-glucopyranoside) [Watanabe 2013a]; 4.53 µmol/min/mg (substrate 4-nitrophenyl alpha-D-glucopyranoside, pH 6.5, 37°C) [Watanabe 2013b]
Function in Bombyx mori: evolution (the enzyme contains a glycoside hydrolase family 31 motif containing the conserved WXDMNE sequence, which is essential for enzymatic activity) [Watanabe 2013a]; high concentration of alpha-glucosidase inhibitors from mulberry leaves accumulate in Bombyx mori by feeding, silkworm does not show any toxic symptom against these inhibitors and N-glycosylation of recombinant proteins is not affected [Watanabe 2013a]; physiological function (the enzyme is important for N-glycosylation processing and quality control of nascent glycoproteins) [Watanabe 2013a]
Localisation in Bombyx mori: endoplasmic reticulum [Watanabe 2013a]; the enzyme has a signal peptide in the N-terminus [Watanabe 2013a]
Source tissue in Bombyx mori: BmN cell [Watanabe 2013a]
Subunits in Bombyx mori: heterodimer (alphabeta) [Watanabe 2013a]; heterodimer (alphabeta, x * 105000, recombinant alpha-subunit, SDS-PAGE, beta-subunit not specified in the publication) [Watanabe 2013a]; x * 104633, calculated for alpha subunit, plus x* 59514, calculated for beta subunit [Watanabe 2013b]
Molecular weight in Bombyx mori: 105000 Da (alphabeta, x * 105000, recombinant alpha-subunit, SDS-PAGE, beta-subunit not specified in the publication) [Watanabe 2013a]
pH optimum in Bombyx mori: 6.5 (assay at) [Watanabe 2013a]; 6.5 [Watanabe 2013b]
pH range in Bombyx mori: 4-11 [Watanabe 2013b]
Temperature optimum in Bombyx mori: 37 °C (assay at) [Watanabe 2013a]
Cloning in Bombyx mori: recombinant expression of His-tagged and GFP-tagged alpha-subunit via the vaculovirus transfection system in Sf21AE cells [Watanabe 2013a]; recombinant expression of His-tagged and GFP-tagged beta-subunits via the vaculovirus transfection system in Sf21AE cells [Watanabe 2013a]
Purification in Bombyx mori: recombinant His-tagged and GFP-tagged subunit by nickel affinity chromatography [Watanabe 2013a]
Substrates and products in Spodoptera frugiperda: 4-nitrophenyl alpha-D-glucopyranoside + H2O -> 4-nitrophenol + alpha-D-glucopyranose [Watanabe 2013a]; no activity with N-glycan [Watanabe 2013a]; 4-nitrophenyl alpha-D-glucopyranoside + H2O -> 4-nitrophenol + D-glucose [Watanabe 2013b]; GlcMan9GlcNAc2-pyridylamine + H2O -> Man9GlcNAc2-pyridylamine + D-glucose [Watanabe 2013b]; N-glycan + H2O -> ? + D-glucose [Watanabe 2013b]
Inhibitors (-) in Spodoptera frugiperda: 1,4-dideoxy-1,4-imino-D-arabinitol [Watanabe 2013a]; 1-deoxynojirimycin [Watanabe 2013a]; castanospermine [Watanabe 2013a]
IC50 in Spodoptera frugiperda: 0.0079 mM for 1-deoxynojirimycin (recombinant enzyme, pH 6,5, 37°C) [Watanabe 2013a]; 0.0195 mM for castanospermine (recombinant enzyme, pH 6,5, 37°C) [Watanabe 2013a]; 0.0708 mM for 1,4-dideoxy-1,4-imino-D-arabinitol (recombinant enzyme, pH 6,5, 37°C) [Watanabe 2013a]
KM in Spodoptera frugiperda: Michaelis-Menten kinetics [Watanabe 2013a]; 2.37 mM for 4-nitrophenyl alpha-D-glucopyranoside (recombinant enzyme, pH 6,5, 37°C) [Watanabe 2013a]; 2.37 mM for 4-nitrophenyl alpha-D-glucopyranoside (pH 6.5, 37°C) [Watanabe 2013b]
Specific activity in Spodoptera frugiperda: 4.65 µmol/min/mg (recombinant enzyme, pH 6,5, 37°C, substrate 4-nitrophenyl alpha-D-glucopyranoside) [Watanabe 2013a]; 4.65 µmol/min/mg (substrate 4-nitrophenyl alpha-D-glucopyranoside, pH 6.5, 37°C) [Watanabe 2013b]
Function in Spodoptera frugiperda: physiological function (the enzyme is important for N-glycosylation processing and quality control of nascent glycoproteins) [Watanabe 2013a]
Localisation in Spodoptera frugiperda: endoplasmic reticulum [Watanabe 2013a]
Source tissue in Spodoptera frugiperda: Sf21AE cell [Watanabe 2013a]
Subunits in Spodoptera frugiperda: heterodimer (alphabeta, x * 105206, alpha-subunit, sequence calculation, x * 106000, recombinant alpha-subunit, SDS-PAGE, beta-subunit not specified in the publication) [Watanabe 2013a]; x * 105206, calculated for alpha subunit [Watanabe 2013b]
Molecular weight in Spodoptera frugiperda: 105206 Da (alphabeta, x * 105206, alpha-subunit, sequence calculation, x * 106000, recombinant alpha-subunit, SDS-PAGE, beta-subunit not specified in the publication) [Watanabe 2013a]; 106000 Da (alphabeta, x * 105206, alpha-subunit, sequence calculation, x * 106000, recombinant alpha-subunit, SDS-PAGE, beta-subunit not specified in the publication) [Watanabe 2013a]
pH optimum in Spodoptera frugiperda: 6.5 [Watanabe 2013b]
pH range in Spodoptera frugiperda: 4-11 [Watanabe 2013b]
Cloning in Spodoptera frugiperda: recombinant expression of His-tagged alpha-subunits via the vaculovirus transfection system in Sf21AE cells [Watanabe 2013a]

Enzyme: EC 3.2.1.207: mannosyl-oligosaccharide alpha-1,3-glucosidase.
Protein in Mus musculus: two isoforms derived by alternative spicing, isofoms 2 contains a 22 amino acid insert [Roth 2003]; studied in [Arendt 2000, Anji 2011]; four different isoforms generated by alternative splicing [Baldwin 2000]; Ganab (Q8BHN3) [Feng 2004, Anji 2015, Caputo 2016, Caputo 2018]
Names used in Mus musculus: alpha glucosidase II [Anji 2011]; GIIbeta (beta subunit of alpha glucosidase II) [Anji 2011]; alpha-glucosidase II [Anji 2015]; GANAB [Caputo 2018]
Protein in Homo sapiens: GANAB (Q14697) [Treml 2000]; two isoforms derived by alternative spicing, isofoms 2 contains a 22 amino acid insert [Roth 2003]; PRKCSH (P14314), GANAB (Q14697) (PRKCSH (P14314): beta subunit; GANAB (Q14697): alpha1 isofrom of the alpha subunit, isoforms are formed by alternative splicing; GANAB (Q14697): alpha2 isoform of the alpha subunit, contains a 66 bp insert, isoforms are formed by alternative splicing) [Pelletier 2000]; studied in [Hu 2009, Jiang 2016, Kiappes 2018]
Names used in Homo sapiens: alpha-glucosidase II [Hu 2009]; ER glucosidase II [Kiappes 2018]
Protein in Sus scrofa: studied in [Lucocq 1986, Brada 1984, Hentges 1997, Brada 1990, Roth 2003, Hirano 2000, Ziak 2001]
Names used in Sus scrofa: trimming glucosidase II [Ziak 2001]
Protein in Sporothrix schenckii: studied in [Torres-Rodriguez 2012]; ROT2 (H9TU28) (alpha-subunit) [Robledo-Ortiz 2012]
Names used in Sporothrix schenckii: alpha-glucosidase II [Torres-Rodriguez 2012, Robledo-Ortiz 2012]; type II-like alpha-glucosidase [Torres-Rodriguez 2012]; endoplasmic reticulum glucosidase II [Robledo-Ortiz 2012]; ROT2 [Robledo-Ortiz 2012]
Protein in Bombyx mori: L8B6C5, L8B8U1 (L8B6C5: beta-subunit; L8B8U1: alpha-subunit) [Watanabe 2013a]; L8B8U1, L8B6C5 (L8B8U1 i.e. alpha subunit, L8B6C5 i.e. beta subunit) [Watanabe 2013b]
Names used in Bombyx mori: alpha-glucosidase II [Watanabe 2013a]
Protein in Spodoptera frugiperda: L8B8V1 (alpha-subunit) [Watanabe 2013a]; L8B8V1 (alpha subunit) [Watanabe 2013b]
Names used in Spodoptera frugiperda: alpha-glucosidase II [Watanabe 2013a]

References:
[Lucocq 1986] Lucocq, J.M.; Brada, D.; Roth J. Immunolocalization of the oligosaccharide trimming enzyme glucosidase II (1986), J. Cell Biol., 102, 2137-2146.
[Brada 1984] Brada, D.; Dubach, U.C. Isolation of a homogeneous glucosidase II from pig kidney microsomes (1984), Eur. J. Biochem., 141, 149-156.
[Hentges 1997] Hentges, A.; Bause, E. Affinity purification and characterization of glucosidase II from pig liver (1997), Biol. Chem., 378, 1031-1038.
[Brada 1990] Brada, D.; Kerjaschki, D.; Roth, J. Call type-specific post-Golgi apparatus localization of a "resident" endoplasmic reticulum glycoprotein, glucosidase II (1990), J. Cell Biol., 110, 309-318.
[Treml 2000] Treml, K.; Meimaroglou, D.; Hentges, A.; Bause, E. The alpha- and beta-subunits are required for expression of catalytic activity in the hetero-dimeric glucosidase II complex from human liver (2000), Glycobiology, 10, 493-502.
[Roth 2003] Roth, J.; Ziak, M.; Zuber, C. The role of glucosidase II and endomannosidase in glucose trimming of asparagine-linked oligosaccharides (2003), Biochimie, 85, 287-294.
[Hirano 2000] Hirano, K.; Ziak, M.; Kamoshita, K.; Sukenaga, Y.; Kametani, S.; Shiga, Y.; Roth, J.; Akanuma, H. N-linked oligosaccharide processing enzyme glucosidase II produces 1,5-anhydrofructose as a side product (2000), Glycobiology, 10, 1283-1289.
[Arendt 2000] Arendt, C.W.; Ostergaard, H.L. Two distinct domains of the beta-subunit of glucosidase II interact with the catalytic alpha-subunit (2000), Glycobiology, 10, 487-492.
[Pelletier 2000] Pelletier, M.F.; Marcil, A.; Sevigny, G.; Jakob, C.A.; Tessier, D.C.; Chevet, E.; Menard, R.; Bergeron, J.J.M.; Thomas, D.Y. The heterodimeric structure of glucosidase II is required for its activity, solubility, and localization in vivo (2000), Glycobiology, 10, 815-827.
[Baldwin 2000] Baldwin, T.A.; Gogela-Spehar, M.; Ostergaard, H.L. Specific isoforms of the resident endoplasmic reticulum protein glucosidase II associate with the CD45 protein-tyrosine phosphatase via a lectin-like interaction (2000), J. Biol. Chem., 275, 32071-32076.
[Feng 2004] Feng, J.; Romaniouk, A.V.; Samal, S.K.; Vijay, I.K. Processing enzyme glucosidase II: proposed catalytic residues and developmental regulation during the ontogeny of the mouse mammary gland (2004), Glycobiology, 14, 909-921.
[Hu 2009] Hu, D.; Kamiya, Y.; Totani, K.; Kamiya, D.; Kawasaki, N.; Yamaguchi, D.; Matsuo, I.; Matsumoto, N.; Ito, Y.; Kato, K.; Yamamoto, K. Sugar-binding activity of the MRH domain in the ER alpha-glucosidase II beta subunit is important for efficient glucose trimming (2009), Glycobiology, 19, 1127-1135.
[Torres-Rodriguez 2012] Torres-Rodriguez, B.I.; Flores-Berrout, K.; Villagomez-Castro, J.C.; Lopez-Romero, E. Purification and partial biochemical characterization of a membrane-bound type II-like alpha-glucosidase from the yeast morphotype of Sporothrix schenckii (2012), Antonie van Leeuwenhoek, 101, 313-322.
[Anji 2011] Anji, A.; Kumari, M. A cis-acting region in the N-methyl-D-aspartate R1 3'-untranslated region interacts with the novel RNA-binding proteins beta subunit of alpha glucosidase II and annexin A2 - effect of chronic ethanol exposure in vivo (2011), Eur. J. Neurosci., 34, 1200-1211.
[Watanabe 2013a] Watanabe, S.; Kakudo, A.; Ohta, M.; Mita, K.; Fujiyama, K.; Inumaru, S. Molecular cloning and characterization of the alpha-glucosidase II from Bombyx mori and Spodoptera frugiperda (2013), Insect Biochem. Mol. Biol., 43, 319-327.
[Anji 2015] Anji, A.; Miller, H.; Raman, C.; Phillips, M.; Ciment, G.; Kumari, M. Expression of alpha-subunit of alpha-glucosidase II in adult mouse brain regions and selected organs (2015), J. Neurosci. Res., 93, 82-93.
[Jiang 2016] Jiang, J.; Kuo, C.; Wu, L.; Franke, C.; Kallemeijn, W.; Florea, B.; Van Meel, E.; Van Der Marel, G.; Codee, J.; Boot, R.; Davies, G.; Overkleeft, H.; Aerts, J. Detection of active mammalian GH31 alpha-glucosidases in health and disease using in-class, broad-spectrum activity-based probes (2016), ACS Cent. Sci., 2, 351-358 .
[Kiappes 2018] Kiappes, J.; Hill, M.; Alonzi, D.; Miller, J.; Iwaki, R.; Sayce, A.; Caputo, A.; Kato, A.; Zitzmann, N. ToP-DNJ, a selective inhibitor of endoplasmic reticulum alpha-glucosidase II exhibiting antiflaviviral activity (2018), ACS Chem. Biol., 13, 60-65 .
[Ziak 2001] Ziak, M.; Meier, M.; Etter, K.; Roth, J. Two isoforms of trimming glucosidase II exist in mammalian tissues and cell lines but not in yeast and insect cells (2001), Biochem. Biophys. Res. Commun., 280, 363-367 .
[Robledo-Ortiz 2012] Robledo-Ortiz, C.; Flores-Carreon, A.; Hernandez-Cervantes, A.; Alvarez-Vargas, A.; Lee, K.; Diaz-Jimenez, D.; Munro, C.; Cano-Canchola, C.; Mora-Montes, H. Isolation and functional characterization of Sporothrix schenckii ROT2, the encoding gene for the endoplasmic reticulum glucosidase II (2012), Fungal Biol., 116, 910-918 .
[Watanabe 2013b] Watanabe, S.; Kakudo, A.; Ohta, M.; Mita, K.; Fujiyama, K.; Inumaru, S. Molecular cloning and characterization of the alpha-glucosidase II from Bombyx mori and Spodoptera frugiperda (2013), Insect Biochem. Mol. Biol., 43, 319-327 .
[Caputo 2016] Caputo, A.; Alonzi, D.; Marti, L.; Reca, I.; Kiappes, J.; Struwe, W.; Cross, A.; Basu, S.; Lowe, E.; Darlot, B.; Santino, A.; Roversi, P.; Zitzmann, N. Structures of mammalian ER α-glucosidase II capture the binding modes of broad-spectrum iminosugar antivirals (2016), Proc. Natl. Acad. Sci. USA, 113, E4630-E4638 .
[Caputo 2018] Caputo, A.; Alonzi, D.; Kiappes, J.; Struwe, W.; Cross, A.; Basu, S.; Darlot, B.; Roversi, P.; Zitzmann, N. Structural insights into the broad-spectrum antiviral target endoplasmic reticulum alpha-glucosidase II (2018), Adv. Exp. Med. Biol., 1062, 265-276 .